Relations of Homo sapiens HIPK4 in HumanCyc, through Pathway Commons
The pairs below are inferred automatically from reactions and complexes. Any citations are for those, not for the pair itself.

HIPK4 catalyses a step that follows the step catalysed by OGA [PMID 11788610].